# LMX1B (LIM homeobox transcription factor 1 beta)

Organism: Homo sapiens
Source: CollecTRI
Content: signed transcription factor to target gene interactions collected from curated and text-mined resources

Activated targets (6):
- COL4A4 (collagen type IV alpha 4 chain): GEREDB, TRRUST; PMID 11175791
- CXCL8 (C-X-C motif chemokine ligand 8): CytReg; PMID 18996370
- HESX1 (HESX homeobox 1): Pavlidis2021; PMID 16527264
- NLRP2 (NLR family pyrin domain containing 2): TRRUST; PMID 10767331
- TCF3 (transcription factor 3): GEREDB, TRRUST; PMID 10767331
- WNT1 (Wnt family member 1): ExTRI, GOA; PMID 18522499, 24431302

Repressed targets (1):
- ZIC1 (Zic family zinc finger 1): ExTRI, NTNU curated; PMID 15229182

Targets with no sign in the literature, counted as activated by default (17):
- LDB1 (LIM domain binding 1): ExTRI; PMID 10767331
- SLC17A6 (solute carrier family 17 member 6): ExTRI; PMID 22397680
- FGF8 (fibroblast growth factor 8): ExTRI, GEREDB; PMID 12399317, 17166916
- NPHS2 (NPHS2 stomatin family member, podocin): TRRUST; PMID 11956244, 11956245
- CASP3 (caspase 3): ExTRI; PMID 24785190
- FN1 (fibronectin 1): ExTRI; PMID 24785190
- COL4A3 (collagen type IV alpha 3 chain): GEREDB; PMID 11175791
- CDKN1B (cyclin dependent kinase inhibitor 1B): ExTRI; PMID 21880902
- LMX1B (LIM homeobox transcription factor 1 beta): ExTRI; PMID 17166916, 24785190
- CD2AP (CD2 associated protein): TRRUST; PMID 11956244
- COL4A1 (collagen type IV alpha 1 chain): TRRUST; PMID 12602071
- WNT7A (Wnt family member 7A): ExTRI; PMID 22417325
- IL6 (interleukin 6): CytReg; PMID 18996370
- COL3A1 (collagen type III alpha 1 chain): GEREDB; PMID 12819019
- EBF1 (EBF transcription factor 1): ExTRI; PMID 15229182
- GAD1 (glutamate decarboxylase 1): ExTRI; PMID 22397680
- HES1 (hes family bHLH transcription factor 1): ExTRI; PMID 21880902
